MNXR163774: sterol 14alpha-demethylase (ferredoxin)

Reaction: 2 a reduced ferredoxin [iron-sulfur] cluster + 2 H(+) + O2 + 14alpha-Methylsteroid = 2 an oxidized ferredoxin [iron-sulfur] cluster + 14alpha-Hydroxymethylsteroid + H2O
Mass and charge balanced.
Compounds:
- a reduced ferredoxin [iron-sulfur] cluster (MNXM169; metacycM:Reduced-ferredoxins), Fe2S2*8, charge 1, SMILES [*][*][Fe+2]1([*][*])[S-2][Fe+3]([*][*])([*][*])[S-2]1
- H(+) (MNXM1; mnx:PROTON), H, charge 1, SMILES [H+]
- O2 (MNXM735438; chebi:15379), O2, charge 0, SMILES O=O
- 14alpha-Methylsteroid (MNXM814700; keggC:C21918), C20H34, charge 0, SMILES CC12CCCCC1CCC1C2CCC2(C)CCC[C@@]12C
- an oxidized ferredoxin [iron-sulfur] cluster (MNXM178; metacycM:Oxidized-ferredoxins), Fe2S2*8, charge 2, SMILES [*][*][Fe+3]1([*][*])[S-2][Fe+3]([*][*])([*][*])[S-2]1
- 14alpha-Hydroxymethylsteroid (MNXM814702; keggC:C21920), C20H34O, charge 0, SMILES CC12CCCCC1CCC1C2CCC2(C)CCC[C@@]12CO
- H2O (WATER; mnx:WATER), H2O, charge 0, SMILES [H]O[H]
EC numbers: 1.14.15.36 (sterol 14alpha-demethylase (ferredoxin))

The same reaction in each source database:
- KEGG R12318: 14alpha-Methylsteroid + 2 Reduced ferredoxin + 2 H+ + Oxygen <=> 14alpha-Hydroxymethylsteroid + 2 Oxidized ferredoxin + H2O
